asolectin
Rattus norvegicus, Comparative Toxicogenomics Database, MeSH C024990

Interactions in context:
- asolectin promotes the reaction [rimabotulinumtoxinB results in increased cleavage of VAMP2 protein modified form] (PMID 27032463)
